Organism: Escherichia coli O8 (strain IAI1)

Sub-pathway: L-leucine from 3-methyl-2-oxobutanoate
Step 1 of 4: 2-isopropylmalate synthase, gene leuA (ECIAI1_0075), UniProt B7M119, EC 2.3.3.13
  3-methyl-2-oxobutanoate + acetyl-CoA + H2O = (2S)-2-isopropylmalate + CoA + H(+) [RHEA:21524]
  Cofactors: Mn(2+)
  Location: Cytoplasm
  Evidence for the pathway: by sequence model
Step 2 of 4: 3-isopropylmalate dehydratase large subunit, gene leuC (ECIAI1_0073), UniProt B7M117, EC 4.2.1.33
  (2R,3S)-3-isopropylmalate = (2S)-2-isopropylmalate [RHEA:32287]
  Cofactors: [4Fe-4S] cluster
  Function: Catalyzes the isomerization between 2-isopropylmalate and 3-isopropylmalate, via the formation of 2-isopropylmaleate.
  Evidence for the pathway: by sequence model
Step 2 of 4: 3-isopropylmalate dehydratase small subunit, gene leuD (ECIAI1_0072), UniProt B7M116, EC 4.2.1.33
  (2R,3S)-3-isopropylmalate = (2S)-2-isopropylmalate [RHEA:32287]
  Evidence for the pathway: by sequence model

Pathway: L-leucine biosynthesis (amino-acid biosynthesis) in Escherichia coli O8 (strain IAI1).
